MIBiG BGC0001656: luminaolide , luminaolide B

Organism: Planktothrix paucivesiculata PCC 9631 (NCBI taxon 671071)
Biosynthetic class: PKS
Locus: KR857272.1
Annotation: completeness unknown, quality questionable.

Compounds
luminaolide : C82H142N2O24, 1538.9953 Da; class Macrocyclic polyketide; SMILES C[C@@H]1[C@H](C[C@H]2O[C@@H](C=CC2)C[C@H](C[C@@H](CC(=O)O[C@H](C[C@H](C[C@@H]([C@@H]([C@H](C[C@H]3O[C@@H](C=CC3)C[C@H](C[C@@H](CC(=O)O[C@H](C[C@H](C[C@@H]1O)O)[C@H]([C@H](OC)[C@H](CCC(=O)[C@H]([C@@H](OC)[C@@H](/C=C/N(C=O)C)C)C)C)C)O)OC)OC)C)O)O)[C@H]([C@H](OC)[C@H](CCC(=O)[C@H]([C@@H](OC)[C@@H](/C=C/N(C=O)C)C)C)C)C)O)OC)OC; structure evidence: Mass spectrometry [doi:10.1038/nchembio.1870]
luminaolide B: C82H142N2O24, 1538.9950 Da; SMILES CC1C(CC2OC(C=CC2)CC(CC(CC(=O)OC(C(C(CC(C(C(CC3OC(C=CC3)CC(CC(CC(=O)OC(C(C(CC1O)O)C)C(C(O)C(CCC(=O)C(C(OC)C(/C=C/N(C=O)C)C)C)C)C)O)OC)OC)C)O)O)C)C(C(O)C(CCC(=O)C(C(OC)C(/C=C/N(C=O)C)C)C)C)C)O)OC)OC; structure evidence: NMR [doi:10.1038/nchembio.1870]; database ids pubchem:91819628, cyanometdb:CyanoMetDB_3086

Genes, in cluster order
AKQ22687.1 (393 aa, - strand): retron-type RNA-directed DNA polymerase. EC 2.7.7.49
AKQ22686.1 (463 aa, - strand): transcriptional regulator
AKQ22685.1 (117 aa, - strand): ribonucleases G and E
AKQ22684.1 (522 aa, - strand): hypothetical protein
AKQ22683.1 (337 aa, - strand): mobile element protein
lumC (AKQ22682.1; 5775 aa, - strand): malonyl CoA-acyl carrier protein transacylase. predicted role: biosynthetic; domain order cMT - PP-binding - PKS_KS(Trans-AT-KS) - Trans-AT_docking - PKS_KR - cMT - PP-binding - PKS_KS(Trans-AT-KS) - Trans-AT_docking - PKS_KR - PP-binding - PKS_KS(Trans-AT-KS) - Trans-AT_docking - PKS_KR - cMT - PKS_PP - PKS_KS(Trans-AT-KS) - Trans-AT_docking; EC 2.3.1.39
lumB (AKQ22681.1; 5032 aa, - strand): malonyl CoA-acyl carrier protein transacylase. predicted role: biosynthetic; domain order Trans-AT_docking - oMT - ACP - PKS_KS(Trans-AT-KS) - Trans-AT_docking - PP-binding - PKS_KS(Trans-AT-KS) - Trans-AT_docking - PKS_DH2 - PKS_KR - cMT - PKS_PP - PKS_ER - PKS_KS(Trans-AT-KS) - Trans-AT_docking - PKS_DH2 - PKS_KR; EC 2.3.1.39
lumA (AKQ22680.1; 4880 aa, - strand): malonyl CoA-acyl carrier protein transacylase. predicted role: biosynthetic; domain order nMT - AMP-binding - PP-binding - PKS_KS(Trans-AT-KS) - Trans-AT_docking - PKS_DH2 - PP-binding - ACP - PKS_KS(Trans-AT-KS) - Trans-AT_docking - PKS_KR - cMT - PP-binding - PKS_KS(Trans-AT-KS); EC 2.3.1.39
lumF (AKQ22679.1; 183 aa, - strand): calerythrin (calcium-binding protein)
AKQ22678.1 (360 aa, - strand): mobile element protein. predicted role: other
AKQ22677.1 (145 aa, + strand): transposase
AKQ22676.1 (111 aa, - strand): mobile element protein
AKQ22675.1 (218 aa, + strand): gamma-tocopherol methyltransferase. predicted role: biosynthetic, additional; domain order oMT
AKQ22674.1 (202 aa, - strand): aminopyrrolnitrin oxidase
AKQ22673.1 (63 aa, + strand): hypothetical protein
AKQ22672.1 (363 aa, + strand): mobile element protein
AKQ22671.1 (113 aa, - strand): hypothetical protein
lumD (AKQ22670.1; 4503 aa, + strand): malonyl CoA-acyl carrier protein transacylase. predicted role: biosynthetic; domain order PKS_KR - PP-binding - PKS_KS(Trans-AT-KS) - Trans-AT_docking - oMT - PP-binding - PKS_KS(Trans-AT-KS) - Trans-AT_docking - PKS_KR - ACP - PKS_KS(Trans-AT-KS) - Trans-AT_docking - PKS_KR - PP-binding - PKS_KS(Trans-AT-KS); EC 2.3.1.39
lumE (AKQ22669.1; 5707 aa, + strand): malonyl CoA-acyl carrier protein transacylase. predicted role: biosynthetic; domain order PKS_DH2 - PP-binding - PKS_KS(Trans-AT-KS) - Trans-AT_docking - PKS_DH2 - PS - PKS_KR - PP-binding - PKS_KS(Trans-AT-KS) - Trans-AT_docking - PKS_KR - PKS_PP - PKS_KS(Trans-AT-KS) - Trans-AT_docking - PKS_KR - PP-binding - PKS_KS(Trans-AT-KS) - Trans-AT_docking - PP-binding - Thioesterase; EC 2.3.1.39
lumG (AKQ22668.1; 330 aa, + strand): putative methlytransferase. predicted role: biosynthetic, additional; domain order oMT
AKQ22667.1 (522 aa, - strand): mobile element protein
lumH (AKQ22666.1; 267 aa, - strand): malonyl CoA-acyl carrier protein transacylase. predicted role: biosynthetic, additional; domain order Thioesterase; EC 2.3.1.39
AKQ22665.1 (134 aa, - strand): mobile element protein
AKQ22664.1 (41 aa, - strand): hypothetical protein
lumI (AKQ22663.1; 290 aa, + strand): 2-methyl-6-solanyl-1,4-benzoquinone methyltransferase. predicted role: biosynthetic, additional; domain order oMT
lumJ (AKQ22662.1; 353 aa, + strand): malonyl CoA-acyl carrier protein transacylase. predicted role: biosynthetic; domain order PKS_AT; EC 2.3.1.39
AKQ22661.1 (37 aa, - strand): hypothetical protein
AKQ22660.1 (207 aa, + strand): ribonuclease III-related protein
AKQ22659.1 (110 aa, + strand): hyptothetical protein
AKQ22658.1 (162 aa, - strand): s-(hydroxymethyl)glutathione dehydrogenase. predicted role: biosynthetic, additional; domains ADH_zinc_N; EC 1.1.1.284

References: PMID 26236936, doi:10.1038/nchembio.1870